Enzyme: bisphosphomevalonate decarboxylase
EC 4.1.1.110
Class: Lyases > Carbon-carbon lyases > Carboxy-lyases
Systematic name: (R)-3,5-bisphosphomevalonate carboxy-lyase (isopentenyl-phosphate-forming)
Also called: mevalonate 3,5-bisphosphate decarboxylase

Reaction
(R)-3,5-bisphosphomevalonate = isopentenyl phosphate + CO2 + phosphate

Reactions in KEGG
(R)-Mevalonate 3,5-bisphosphate <=> Isopentenyl phosphate + CO2 + Orthophosphate (R10781)

Substrates
(R)-3,5-bisphosphomevalonate

Products
isopentenyl phosphate; CO2; phosphate

Pathways
Terpenoid backbone biosynthesis (map00900)
Metabolic pathways (map01100)
Biosynthesis of secondary metabolites (map01110)

Comment
The enzyme participates in an alternative mevalonate pathway that takes place in extreme acidophiles of the Thermoplasmatales order. cf. EC 4.1.1.99, phosphomevalonate decarboxylase.

Orthologs
bisphosphomevalonate decarboxylase (K22813)

History
EC 4.1.1.110 created 2018

References
Vinokur JM et al. An Adaptation To Life In Acid Through A Novel Mevalonate Pathway. Sci Rep 6:39737 (2016) PMID:28004831
